A lipid-related gene of Homo sapiens (LIPID MAPS Proteome Database).

EC Number: 2.3.3.10
Summary: The protein encoded by this gene belongs to the HMG-CoA synthase family. It is a mitochondrial enzyme that catalyzes the first reaction of ketogenesis, a metabolic pathway that provides lipid-derived energy for various organs during times of carbohydrate deprivation, such as fasting. Mutations in this gene are associated with HMG-CoA synthase deficiency. Alternatively spliced transcript variants encoding different isoforms have been found for this gene.[provided by RefSeq, Oct 2009]
Catalytic Activity: Acetyl-CoA + H(2)O + acetoacetyl-CoA = (S)-3- hydroxy-3-methylglutaryl-CoA + CoA. {ECO
Disease: HMG-CoA synthase deficiency (HMGCS deficiency) [MIM
Function: This enzyme condenses acetyl-CoA with acetoacetyl-CoA to form HMG-CoA, which is the substrate for HMG-CoA reductase.
Pathway: Metabolic intermediate biosynthesis; (R)-mevalonate biosynthesis; (R)-mevalonate from acetyl-CoA
Similarity: Belongs to the HMG-CoA synthase family.
Subcellular Location: Mitochondrion.
Subunit: Homodimer.
Tissue Specificity: Expression in liver is 200-fold higher than in any other tissue. Low expression in colon, kidney, testis, and pancreas. Very low expression in heart and skeletal muscle. Not detected in brain. The relative expression of isoform 3 (at mRNA level) is highest in heart (70%) and skeletal muscle (60%). {ECO
KEGG pathways: PPAR signaling pathway; Terpenoid backbone biosynthesis
BioCyc pathways: ketogenesis
GO function: hydroxymethylglutaryl-CoA synthase activity (IEA)
GO process: cellular ketone body metabolic process (TAS); cellular lipid metabolic process (TAS); cholesterol biosynthetic process (IEA); isoprenoid biosynthetic process (IEA); ketone body biosynthetic process (TAS); small molecule metabolic process (TAS)
GO component: mitochondrial inner membrane (IEA); mitochondrial matrix (TAS); mitochondrion (TAS)
Domains: Hydroxymethylglutaryl-CoA synthase, eukaryotic; Hydroxymethylglutaryl-coenzyme A synthase C-terminal domain; Hydroxymethylglutaryl-coenzyme A synthase, N-terminal; Hydroxymethylglutaryl-coenzyme A synthase, active site; Thiolase-like; Thiolase-like, subgroup

The entry described above is HMGCS2, 3-hydroxy-3-methylglutaryl-CoA synthase 2 (mitochondrial) (Homo sapiens).